FAD-dependent monooxygenase pyr5 (gene PYR5, UniProt Q4WLD1, HMDBP14142); also called Pyripyropene synthesis protein 5

Organism: Aspergillus fumigatus Af293
EC: 1.-.-.-
Specific function: FAD-dependent monooxygenase; part of the gene cluster that mediates the biosynthesis of pyripyropene A, a specific human acyl-coenzyme A:cholesterol acyltransferase 2 inhibitor (PubMed:20861902). The first step of the pathway is the synthesis of nicotinyl-CoA from nicotinic acid by the nicotinic acid-CoA ligase pyr1 (PubMed:20861902). Nicotinyl-CoA is then a substrate of polyketide synthase pyr2 to produce 4-hydroxy-6-(3-pyridinyl)-2H-pyran-2-one (HPPO) which is further prenylated by the polyprenyl transferase pyr6 to yield farnesyl-HPPO (PubMed:20861902). The next steps consist of an epoxidation of farnesyl-HPPO to epoxyfarnesyl-HPPO by FAD-dependent monooxygenase pyr5 and a cyclization of the terpenoid portion by the terpene cyclase pyr4 to yield deacetyl-pyripyropene E (PubMed:20861902). The 2 cytochrome P450 monooxygenases pyr3 and pyr9, and the 2 acetyltransferases pyr7 and pyr8 are involved in the conversion of deacetyl-pyripyropene E into pyripyropene A through several cycles of oxidation and acetylation steps (PubMed:20861902). Pyr7 acetylates deacetyl-pyripyropene E to pyripyropene E which is oxidized to 11-deacetyl-pyripyropene O by pyr3, which is in turn acetylated into pyripyropene O by pyr8 (PubMed:21224862, PubMed:26019565). Pyripyropene O is then oxidized to deacetyl-pyripyropene A by pyr9 (PubMed:21224862). Deacetyl-pyripyropene A is finally acetylated to pyripyropene A by pyr8 (PubMed:26019565).
Domains: FAD_binding_3 (PF01494)

Pathways
Biosynthesis of secondary metabolites (map01110); Indole diterpene alkaloid biosynthesis (map00403); terpenoid biosynthesis

Associated metabolites
Pyripyropene A

Gene Ontology
Biological process: terpenoid biosynthetic process
Cellular component: integral to membrane
Molecular function: FAD binding; monooxygenase activity

References
PMID 16372009, PMID 8534106, PMID 18997389, PMID 19571395, PMID 21224862, PMID 26019565, PMID 20861902